# SNT2 regulon

Organism: Saccharomyces cerevisiae S288c
Source: YEASTRACT+
Targets: 106 genes: 0 with DNA binding evidence, 106 with expression evidence, 0 with both
Sign: positive means that the factor raises the gene's expression

Microarray analysis - WT vs TF Deletion (indirect evidence; Reimand 2010, PMID 20385592). Strain BY4741; S288C; R1158. Condition: Standard YPD conditions Dataset ewxtracted from The Longhorn Array Database (LAD). Transcription factor gene deletion. Genes negatively regulated (55):
PHO5, BSC1, YDR095C, SLY1, PHM6, YER137C, ZRT1, SLD3, OLE1, YGR151C, RAD2, RIX1, PHO12, PRM2, YVH1, OPI3, DAN4, ENT4, PRP19, DPH6, YLR184W, YLR255C, RSO55, YLR297W, YLR416C,
YLR428C, TAF8, SPO20, MSS1, RCH1, ARG80, NDE1, YMR254C, YNL338W, DBP2, AQR1, BSC5, ARG8, MDH2, IZH4, ATG34, IZH2, YOR024W, HFI1, YPL216W, YPL162C, SPO19, YPL077C, ISM1, RRP12,
FUI1, STU1, ECM2, NET1, ZAP1

Microarray analysis - WT vs TF Deletion (indirect evidence; Reimand 2010, PMID 20385592). Strain BY4741; S288C; R1158. Condition: Standard YPD conditions Dataset ewxtracted from The Longhorn Array Database (LAD). Transcription factor gene deletion. Genes positively regulated (51):
FES1, ARP2, GCV1, YDR209C, SMB1, VHR2, YFR006W, QCR6, RET2, CEG1, TIF4632, MSB2, RTS3, OSH7, ERG11, ARG4, CRP1, UBP7, NNF1, BAT2, MRP8, YKL091C, YNK1, YET1, UGP1,
CAP1, PTR2, UBI4, MLO50, ICT1, YLR202C, YLR269C, CAR2, MYO5, FDO1, GCV2, CLN1, DSK2, YNL303W, PCL1, SSU72, PUB1, SIS1, ARC35, UFE1, MUM3, MBF1, SCP1, SWI1, ETR1,
MRX18

Systematic name: YGL131C
Product: DNA-binding E3 ubiquitin-protein ligase SNT2
